Drug: Cytarabine hydrochloride (USAN)
KEGG drug D03637

[Properties]
  Formula: C9H13N3O5. HCl
  Exact mass: 279.0622
  Mol weight: 279.68

[Efficacy]
  Antineoplastic, Antimetabolite

[Targets]
  DNA polymerase

[Class]
  Antineoplastic
  DG02018  Antimetabolite
  DG01958  Nucleic acid derivative, antineoplastic
  DG01439  Arabinofuranosyl type antineoplastic

[Classification]
  Anatomical Therapeutic Chemical (ATC) classification > L ANTINEOPLASTIC AND IMMUNOMODULATING AGENTS > L01 ANTINEOPLASTIC AGENTS > L01B ANTIMETABOLITES > L01BC Pyrimidine analogues > L01BC01 Cytarabine
  Drug groups > Antineoplastic > DG02018  Antimetabolite > DG01958  Nucleic acid derivative, antineoplastic > DG01439  Arabinofuranosyl type antineoplastic > DG00686  Cytarabine

[Comment]
  Arabinofuranosyl derivative
  ATC code: L01BC01
  Chemical structure group: DG00686
  Product (DG00686): D00168<JP/US> D03046<JP>

[Cross-references]
  CAS: 69-74-9
  PubChem: 17397740
  LigandBox: D03637
  NIKKAJI: J237.286J
